Pathway figure: mTORC1 signaling is influenced by a multitude of upstream regulators
Paper: Novel roles of mechanistic target of rapamycin signaling in regulating fetal growth. Madhulika B Gupta, et al. Biol Reprod. 2019 Apr;100(4):872-884. PMC6698747, F3
Automatic matches of the figure's words to Homo sapiens gene names (unchecked): IGF1, PIK3CA, PIK3CB, PIK3CD, PIK3CG, PIK3R3, PIK3R4, PIK3R5, PIK3R6, PIK3R1, PIK3R2, IRS1, AKT1, AKT2, AKT3, MTOR, RPTOR, MAPKAP1, RICTOR, MLST8, ATP8A2

Caption: mTORC1 signaling is influenced by a multitude of upstream regulators. AAR, amino acid response pathway; AdipoR, adiponectin receptor; Akt, protein kinase B; ATP, adenosine triphosphate; fADN, full length adiponectin; FFA, free fatty acids, IRS-1, insulin receptor substrate 1; mTORC1, mechanistic target of rapamycin complex 1; mTORC2, mechanistic target of rapamycin complex 2; PI3K, phosphoinositide 3-kinase.
